alpha-linolenic acid (ALA) metabolism

Organism: Homo sapiens
Source: Reactome R-HSA-2046106; GO: alpha-linolenic acid metabolic process (GO:0036109)

Parent pathway: alpha-linolenic (omega3) and linoleic (omega6) acid metabolism

Alpha-linolenic acid (ALA, 18:3(n-3)) is an omega-3 fatty acid, supplied through diet as it cannot be synthesized by humans. ALA has an important role in human health. It is converted to long chain more unsaturated n-3 fatty acids by a series of alternating desaturation and elongation reactions. Omega-3 products of ALA such as eicosapentaenoic acid (EPA) and docosahexaenoic acid (DHA) reduce inflammation and may help lower risk of chronic diseases, such as heart disease and arthritis. All the desaturation and elongation steps occur in the endoplasmic reticulum (ER) except for the final step which requires translocation to peroxisomes for partial beta-oxidation.
The alpha-linolenic acid pathway involves the following steps: 18:3(n-3)--> 18:4(n-3)-->20:4(n-3)-->20:5(n-3)-->22:5(n-3)-->24:5(n-3)-->24:6(n-3)-->22:6(n-3). Two desaturation enzymes are involved in this process: delta-6 desaturase that converts 18:3(n-3) to 18:4(n-3) and 24:5(n-3) to 24:6(n-3) respectively, delta-5 desaturase 20:4(n-3) to 20:5(n-3). (Sprecher 2002).
Evidence (PubMed): 16828546, 8443237

Steps in order:

Step 1: Activation of alpha-linolenic acid to alpha-linolenoyl-CoA
In the first step the precursor apha-linolenic (9,12,15-18:3(n-3)) acid is activated to a high energy form known as alpha-linolenoyl-CoA (9Z,12Z,15Z-octadecatrienoyl-CoA) by the iron enzyme long-chain-fatty-acid-CoA-ligase (acyl-CoA synthetase 1, ACSL1) and coenzyme A.
Inputs: ALA [endoplasmic reticulum lumen] + ATP(4-) [endoplasmic reticulum membrane] + CoA-SH [endoplasmic reticulum lumen]
Outputs: ALA-CoA [endoplasmic reticulum lumen] + PPi [endoplasmic reticulum membrane] + AMP [endoplasmic reticulum membrane]
Enzyme or catalyst: ACSL1 [endoplasmic reticulum membrane], long-chain fatty acid-CoA ligase activity (EC 6.2.1.3)
Where:
  ALA = alpha-linolenic acid
  CoA-SH = coenzyme A(4-)
  ALA-CoA = alpha-linolenoyl-CoA
  ACSL1 (as a complex) = complex of Mg2+, ACSL1
Evidence (PubMed): 7061494
Next: step 2

Step 2: Desaturation of alpha-linoleoyl-CoA to Stearidonoyl-CoA
Alpha-linoloyl-CoA is converted to Stearidonoyl-CoA (SDA, 6,9,12,15-18:3(n-3)) by delta-6-destaurase (fatty acid desaturase-2, FADS2). FADS2 uses the cytochrome b5 system to add a double bond at position 6. This is the rate limiting step in alpha-linolenic acid (ALA) metabolism (Horrobin 1993).
Inputs: ALA-CoA + 2 NADH + O2
Outputs: 2 H2O + SDA-CoA + 2 NAD
Takes place in: endoplasmic reticulum lumen
Enzyme or catalyst: FADS2 [endoplasmic reticulum membrane], acyl-CoA 6-desaturase activity (EC 1.14.19.3)
Where:
  SDA-CoA = (6Z,9Z,12Z,15Z)-octadecatetraenoyl-CoA
Evidence (PubMed): 12713571, 11988075, 8386433, 12562861, 19056654, 1346092
Next: step 3

Step 3: Elongation of stearidonoyl-CoA to eicosatetraenoyl-CoA
SDA-CoA (6,9,12,15-18:4(n-3)) is rapidly elongated by two carbon atoms to 8,11,14,17-eicosatetraenoyl-CoA (8,11,14,17-20:4(n-3), ETA-CoA). The NADPH-consuming enzyme long-chain fatty acyl elongase (ELOVL5) mediates this reaction which and adds malonyl-CoA to the SDA-CoA and releases carbon dioxide and free CoA (Leonard et al. 2004).
Inputs: 2 NADPH + SDA-CoA + Malonyl-CoA
Outputs: ETA-CoA + 2 NADP+ + CoA-SH + CO2 + H2O
Takes place in: endoplasmic reticulum lumen
Enzyme or catalyst: ELOVL1,2,3,5 [endoplasmic reticulum membrane], fatty acid elongase activity (EC 2.3.1.199)
Where:
  ETA-CoA = (8Z,11Z,14Z,17Z)-icosatetraenoyl-CoA
  ELOVL1,2,3,5 = any of ELOVL1, ELOVL2, ELOVL3, ELOVL5
Evidence (PubMed): 14636670, 12716664, 10899997
Next: step 4

Step 4: Desaturation of eicosatetraenoyl-CoA to eicosapentaenoyl-CoA
Eicosatetraenoyl-CoA (ETA-CoA) is desaturated by an additional carbon-carbon bond to form 5Z,8Z,11Z,14Z,17Z-eicosapentaenoyl-CoA (EPA-CoA, 5,8,11,14,17-20:5(n-3)). Delta-5-desaturase is required for this conversion. EPA-CoA has health benefits due to its anti-inflammatory actions. It is a precursor for the anti-inflammatory series-3 prostaglandins (PG), the series-5 leukotrienes (LT) and the series-3 thromboxanes (TA), which are anti-atherogenic and anti-thrombogenic (Ross et al. 2009).
Inputs: ETA-CoA + 2 NADH + O2
Outputs: 2 H2O + EPA-CoA + 2 NAD
Takes place in: endoplasmic reticulum lumen
Enzyme or catalyst: FADS1 [endoplasmic reticulum membrane], omega-6 fatty acid desaturase activity
Where:
  EPA-CoA = (5Z,8Z,11Z,14Z,17Z)-icosapentaenoyl-CoA
Evidence (PubMed): 19422375, 8096621, 10601301
Next: step 5

Step 5: Elongation of eicosapentaenoyl-CoA to docosapentaenoyl-CoA
Eicosapentaenoyl-CoA (EPA-CoA) is transformed to docosapentaenoyl-CoA (DPA-CoA/clupanodonic acid; 7,10,13,16,19-22:5(n-3)) by addition of two carbon atoms from malanoyl-CoA. This reaction is catalyzed by the enzymes ELOVL5/2 (Leonard et al. 2004). DPA is quite high in seal oil and may act as an anti-atherogenic factor. DPA has 10-fold greater endothelial cell migration ability than EPA, which is important in wound-healing processes. DPA may act as a precursor for production of the DPA-related D-series of resolvins or neuroprotectins (Kaur et al. 2011).
Inputs: 2 NADPH + Malonyl-CoA + EPA-CoA
Outputs: CoA-SH + 2 NADP+ + CO2 + H2O + DPA-CoA
Takes place in: endoplasmic reticulum lumen
Enzyme or catalyst: ELOVL5/ELOVL2 [endoplasmic reticulum membrane], fatty acid elongase activity (EC 2.3.1.199)
Where:
  DPA-CoA = (7Z,10Z,13Z,16Z,19Z)-docosapentaenoyl-CoA
  ELOVL5/ELOVL2 = any of ELOVL2, ELOVL5
Evidence (PubMed): 14636670, 12323090, 8832760, 20655949, 12323085
Next: step 6

Step 6: Elongation of docosapentaenoyl-CoA to tetracosapentaenoyl-CoA
Docosapentaenoyl-CoA is elongated to tetracosapentaenoyl-CoA (9,12,15,18,21-24:5(n-3)) by the enzyme ELOVL2.
Inputs: 2 NADPH + DPA-CoA + Malonyl-CoA
Outputs: CoA-SH + 2 NADP+ + CO2 + H2O + 9Z,12Z,15Z,18Z,21Z-tetracosapentaenoyl-CoA (TPA-CoA)
Takes place in: endoplasmic reticulum lumen
Enzyme or catalyst: ELOVL2 [endoplasmic reticulum membrane], fatty acid elongase activity (EC 2.3.1.199)
Where:
  9Z,12Z,15Z,18Z,21Z-tetracosapentaenoyl-CoA (TPA-CoA) = (9Z,12Z,15Z,18Z,21Z)-tetracosapentaenoyl-CoA
Evidence (PubMed): 14636670, 1834642
Next: step 7

Step 7: Desaturation of tetracosapentaenoyl-CoA to tetracosahexaenoyl-CoA
Tetracosapentaenoyl-CoA (9,12,15,18,21-24:5(n-3)) is further converted by delta 6-desaturase (FADS2) to tetracosahexaenoyl-CoA (6,9,12,15,18,21-24:6(n-3)).
Inputs: 2 NADH + O2 + 9Z,12Z,15Z,18Z,21Z-tetracosapentaenoyl-CoA (TPA-CoA)
Outputs: THA-CoA + 2 H2O + 2 NAD
Takes place in: endoplasmic reticulum lumen
Enzyme or catalyst: FADS2 [endoplasmic reticulum membrane], acyl-CoA 6-desaturase activity (EC 1.14.19.3)
Where:
  THA-CoA = (6Z,9Z,12Z,15Z,18Z,21Z)-tetracosahexaenoyl-CoA
Next: step 8

Step 8: Translocation of tetracosahexaenoyl-CoA to peroxisomes
The 24-carbon tetracosahexaenoyl-CoA (6,9,12,15,18,21-24:6(n-3) is transported to peroxisomes to undergo a putative single cycle of peroxisomal beta-oxidation, producing Docosahexaenoic Acid (DHA) (Sprecher 2002, Luthria et al. 1996).
Inputs: ATP(4-) [endoplasmic reticulum membrane] + THA-CoA [endoplasmic reticulum lumen]
Outputs: ADP(3-) [endoplasmic reticulum membrane] + THA-CoA [peroxisomal matrix] + PI [endoplasmic reticulum membrane]
Enzyme or catalyst: ABCD1 [peroxisomal membrane], long-chain fatty acid transmembrane transporter activity (EC 7.6.2.4)
Where:
  PI = 1-phosphatidyl-1D-myo-inositol(1-)
Evidence (PubMed): 11500517, 12897190, 8663162, 12324224, 8656081
Next: step 9

Step 9: Oxidation of tetracosapentaenoyl-CoA to delta2-tetracosaheptaenoyl-CoA
Retroconversion of C24:6(n-3) to docosahexaenoic acid (22:6(n-3) involves the initial oxidation of tetracosahexaenoyl-CoA to an intermediate 1-(2E,6Z,9Z,12Z,15Z,18Z,21Z-tetracosaheptaenoyl)-CoA (delta2-THA-CoA). This step is catalysed by the peroxisomal enzyme Straight-chain acyl-CoA oxidase (SCOX) (Ferdinandusse et al. 2001).
Inputs: THA-CoA + O2
Outputs: delta2-THA-CoA + H2O2
Takes place in: peroxisomal matrix
Enzyme or catalyst: ACOX1 dimer, acyl-CoA oxidase activity (EC 1.3.3.6)
Where:
  delta2-THA-CoA = (2E,6Z,9Z,12Z,15Z,18Z,21Z)-tetracosaheptaenoyl-CoA
  ACOX1 dimer = complex of 2 ACOX1:FAD complex
  ACOX1:FAD complex = complex of ACOX1-2, FAD(3-)
Evidence (PubMed): 11500517, 11734571, 8656081
Next: step 10

Step 10: Hydration of delta2-tetracosaheptaenoyl-CoA to 3-hydroxy tetracosahexaenoyl-CoA
Delta2-THA-CoA is hydrated to 3-hydroxyacyl-CoA intermediate 1-(3-hydroxy-6Z,9Z,12Z,15Z,18Z,21Z-tetracosahexaenoyl)-CoA by HSD17B4/DBP (d-bifunctional protein) dimer.
Inputs: delta2-THA-CoA + H2O
Outputs: 1-3-hydroxy-THA-CoA
Takes place in: peroxisomal matrix
Enzyme or catalyst: HSD17B4 dimer, 3-hydroxyacyl-CoA dehydratase activity (EC 4.2.1.150, 4.2.1.74)
Where:
  1-3-hydroxy-THA-CoA = (6Z,9Z,12Z,15Z,18Z,21Z)-3-hydroxytetracosahexaenoyl-CoA
  HSD17B4 dimer = complex of 2 HSD17B4(1-736)
Evidence (PubMed): 11500517, 11734571, 9089413, 8656081
Next: step 11

Step 11: Dehydrogenation of 3-hydroxy tetracosahexaenoyl-CoA
3-hydroxy tetracosahexaenoyl-CoA undergoes dehydrogenation to form 1-(3-oxo-6Z,9Z,12Z,15Z,18Z,21Z-tetracosahexaenoyl)-CoA, catalysed by DBP. DBP is a bifunctional enzyme, involved in the hydration of a variety of trans-2,3-dehydroacyl-CoA's but also mediating dehydrogenation of a variety of 3-hydroxyacyl-CoA's (Jiang et al. 1997).
Inputs: 1-3-hydroxy-THA-CoA
Outputs: 1-3-oxo-THA-CoA
Takes place in: peroxisomal matrix
Enzyme or catalyst: HSD17B4 dimer, 3-hydroxyacyl-CoA dehydratase activity (EC 4.2.1.150, 4.2.1.74)
Where:
  1-3-oxo-THA-CoA = (6Z,9Z,12Z,15Z,18Z,21Z)-3-oxotetracosahexaenoyl-CoA
Evidence (PubMed): 11734571, 9089413, 8656081
Next: step 12, step 13

Step 12: Formation of DHA-CoA catalysed by sterol carrier protein X (SCPx)
The final step in the beta-oxidation process is the thiolytic cleavage of 1-(3-oxo-6Z,9Z,12Z,15Z,18Z,21Z-tetracosahexaenoyl)-CoA to form docosahexaenoyl-CoA (DHA-CoA). This step is catalysed by both sterol carrier protein X (SCPx) (this reaction) and the classic 3-ketoacyl-CoA thiolase (Ferdinandusse et al. 2001).
Inputs: CoA-SH + 1-3-oxo-THA-CoA
Outputs: propionyl CoA + DHA-CoA
Takes place in: peroxisomal matrix
Enzyme or catalyst: SCP2, propionyl-CoA C2-trimethyltridecanoyltransferase activity (EC 2.3.1.176)
Where:
  DHA-CoA = (4Z,7Z,10Z,13Z,16Z,19Z)-docosahexaenoyl-CoA
Evidence (PubMed): 11734571, 8656081
Next: step 14

Step 13: Formation of DHA-CoA catalysed by 3-ketoacyl-CoA thiolase
The final step in the beta-oxidation process is the thiolytic cleavage of 1-(3-oxo-6Z,9Z,12Z,15Z,18Z,21Z-tetracosahexaenoyl)-CoA to form docosahexaenoyl-CoA (DHA-CoA). This step is catalysed by both sterol carrier protein X (SCPx) and the classic 3-ketoacyl-CoA thiolase (this reaction) (Ferdinandusse et al. 2001).
Inputs: CoA-SH + 1-3-oxo-THA-CoA
Outputs: DHA-CoA + Ac-CoA
Takes place in: peroxisomal matrix
Enzyme or catalyst: ACAA1, acetate CoA-transferase activity (EC 2.8.3.8)
Where:
  Ac-CoA = acetyl-CoA(4-)
Evidence (PubMed): 11734571, 8656081
Next: step 14

Step 14: Conversion of DHA-CoA to docosahexaenoic acid (DHA)
DHA-CoA preferentially moves back to the ER, perhaps as a free fatty acid. This conversion is usually catalysed by acyl-CoA thioesterases (ACOTs). No specific acyl-CoA thioesterase enzyme has been identified for the peroxisomal metabolism of DHA-CoA, but the peroxisomal ACOT8 has a wide substrate specificity and is likely to be responsible (Ferdinandusse et al. 2003, Hunt & Alexson. 2008).
Inputs: DHA-CoA + H2O
Outputs: CoA-SH + Docosahexaenoic acid (DHA)
Takes place in: peroxisomal matrix
Enzyme or catalyst: ACOT8, acetyl-CoA hydrolase activity (EC 3.1.2.1)
Where:
  Docosahexaenoic acid (DHA) = (4Z,7Z,10Z,13Z,16Z,19Z)-docosahexaenoate
Evidence (PubMed): 18538142, 12897190
Next: step 15

Step 15: Retranslocation of DHA back to ER
DHA is transported back to the ER, where it is incorporated into membrane lipids instead of being further beta-oxidized in the peroxisome (Ferdinandusse et al. 2003).
Inputs: Docosahexaenoic acid (DHA) [peroxisomal matrix]
Outputs: Docosahexaenoic acid (DHA) [endoplasmic reticulum lumen]
Evidence (PubMed): 18538142, 12897190

Members (13): ABCD1, ACAA1, ACOT8, ACOX1, ACSL1, ELOVL1, ELOVL2, ELOVL3, ELOVL5, FADS1, FADS2, HSD17B4, SCP2